Reaction: 4-Hydroxy-3-methoxy-benzenemethanol + N,N-Dimethyl-4-nitrosoaniline <-> 4-Hydroxy-3-methoxy-benzaldehyde + 4-(Hydroxylamino)-N,N-dimethylaniline (SABIO-RK)

Rhodococcus erythropolis: NDMA-dependent alcohol dehydrogenase (EC 1.1.99.36), P81747. Source: Nicotinoprotein (NADH-containing) alcohol dehydrogenase from Rhodococcus erythropolis DSM 1069: an efficient catalyst for coenzyme-independent oxidation of a broad spectrum of alcohols and the interconversion of alcohols and aldehydes (PMID 10784035).
  4-Hydroxy-3-methoxy-benzenemethanol + N,N-Dimethyl-4-nitrosoaniline => 4-Hydroxy-3-methoxy-benzaldehyde + 4-(Hydroxylamino)-N,N-dimethylaniline; rate law Allosteric feedback inhibition; pH 7, 20 °C; Km(4-Hydroxy-3-methoxy-benzenemethanol) 0.00039 M, concentration(N,N-Dimethyl-4-nitrosoaniline) 2.8e-05 M, Vmax/Km(4-Hydroxy-3-methoxy-benzenemethanol) 86.67 s^-1 g^-1, Vmax 3.333e-05 mol s^-1 g^-1, concentration(4-Hydroxy-3-methoxy-benzenemethanol) 1e-06 to 0.2 M, Ki(4-Hydroxy-3-methoxy-benzenemethanol) 0.006 M